Pathway figure: Microglia Activation in Retinal Ischemia Triggers Cytokine and Toll-Like Receptor Response
Paper: Microglia Activation in Retinal Ischemia Triggers Cytokine and Toll-Like Receptor Response. Natalie Wagner, et al. J Mol Neurosci. 2021;71(3):527-544. PMC8575759, F7
Candidate Homo sapiens genes, from OCR of the figure and alias matching: TLR3, TLR2, MYD88, TLR4

Caption: Schematic overview of study results. Retinal ischemia/reperfusion led to a progressive microglia activation. At early time points (2 to 24 h) after an ischemic injury, the immune response seemed to be mediated mainly by TLR2. The following cascade included MyD88, which activated NFκB. This transcription factor led to the release of proinflammatory cytokines, such as IL-1β, IL-6, TNFα, and TGFβ. TLR3 was also upregulated and a MyD88-independent signaling pathway was activated in the immune response via NFκB. An activation of the initiator caspase 8 in retinal ganglion cells was noted at early time points, while the effector caspase 3 was enhanced throughout the study
